ICD-11 International Classification of Diseases (part 3 of 21)
KEGG BRITE hierarchy br08411

02 Neoplasms:
        2D11.0 Adenocarcinoma of adrenal gland
        2D11.1 Malignant phaeochromocytoma of adrenal gland
        2D11.2 Neuroblastoma of adrenal gland
        2D11.Y Other specified malignant neoplasms of adrenal gland
        2D11.Z Malignant neoplasms of adrenal gland, unspecified
      2D12 Malignant neoplasms of other endocrine glands or related structures
        2D12.0 Malignant epithelial neoplasms of other endocrine glands or related structures, unspecified type
        2D12.1 Adenocarcinoma of other endocrine glands or related structures
        2D12.Y Other specified malignant neoplasms of other endocrine glands or related structures
        2D12.Z Malignant neoplasms of other endocrine glands or related structures, unspecified
      2D1Z Malignant neoplasms of endocrine glands, unspecified
    2D3Y Other specified malignant neoplasms, stated or presumed to be primary, of specified sites, except of lymphoid, haematopoietic, central nervous system or related tissues
    2D3Z Malignant neoplasms, stated or presumed to be primary, of specified sites, except of lymphoid, haematopoietic, central nervous system or related tissues, unspecified
  Malignant neoplasms of ill-defined or unspecified primary sites
    2D40 Adenocarcinoma of unspecified site
    2D41 Unspecified carcinoma of unspecified site
    2D42 Malignant neoplasms of ill-defined sites
    2D43 Malignant neoplasms of independent, multiple primary sites
    2D44 Malignant neoplasm, primary site unknown, so stated
    2D4Y Other specified malignant neoplasms of unspecified primary sites
    2D4Z Unspecified malignant neoplasms of unspecified sites
  Malignant neoplasm metastases
    2D50 Malignant neoplasm metastasis in brain
    2D51 Malignant neoplasm metastasis in meninges
    2D52 Malignant neoplasm metastasis in spinal cord, cranial nerves or paraspinal nerves
    Malignant neoplasm metastasis in lymph nodes
      2D60 Malignant neoplasm metastasis in lymph node of a single region
        2D60.0 Malignant neoplasm metastasis in lymph nodes of head, face or neck
        2D60.1 Malignant neoplasm metastasis in intrathoracic lymph nodes
        2D60.2 Malignant neoplasm metastasis in intra-abdominal lymph nodes
        2D60.3 Malignant neoplasm metastasis in axillary lymph nodes
        2D60.4 Malignant neoplasm metastasis in inguinal lymph nodes
        2D60.5 Malignant neoplasm metastasis in intrapelvic lymph nodes
        2D60.Y Other specified malignant neoplasm metastasis in lymph node of a single region
        2D60.Z Malignant neoplasm metastasis in lymph node of a single region, unspecified
      2D61 Malignant neoplasm metastases in lymph nodes of multiple regions
      2D6Z Metastatic malignant neoplasm to unspecified lymph node
    Malignant neoplasm metastasis in thoracic or respiratory organs
      2D70 Malignant neoplasm metastasis in lung
      2D71 Malignant neoplasm metastasis in mediastinum
      2D72 Malignant neoplasm metastasis in pleura
      2D73 Malignant neoplasm metastasis in upper respiratory tract organs
      2D7Y Malignant neoplasm metastasis in other specified thoracic organs
      2D7Z Malignant neoplasm metastasis in thoracic or respiratory organs, unspecified
    Malignant neoplasm metastasis in digestive system
      2D80 Malignant neoplasm metastasis in liver or intrahepatic bile duct
        2D80.0 Malignant neoplasm metastasis in liver
        2D80.1 Malignant neoplasm metastasis in intrahepatic bile duct
      2D81 Malignant neoplasm metastasis in pancreas
      2D82 Malignant neoplasm metastasis in extrahepatic bile ducts
      2D83 Malignant neoplasm metastasis in ampulla of Vater
      2D84 Malignant neoplasm metastasis in the small intestine
      2D85 Malignant neoplasm metastasis in large intestine
      2D86 Malignant neoplasm metastasis in anus
      2D8Y Malignant neoplasm metastasis in other specified digestive system organ
      2D8Z Malignant neoplasm metastasis in unspecified digestive system organ
    Malignant neoplasm metastasis in retroperitoneum or peritoneum
      2D90 Malignant neoplasm metastasis in retroperitoneum
      2D91 Malignant neoplasm metastasis in peritoneum
    Malignant neoplasm metastasis in other specified sites
      2E00 Malignant neoplasm metastasis in kidney or renal pelvis
      2E01 Malignant neoplasm metastasis in bladder
      2E02 Malignant neoplasm metastasis in other or unspecified urinary system organs
      2E03 Malignant neoplasm metastasis in bone or bone marrow
      2E04 Malignant neoplasm metastasis in soft tissue
      2E05 Malignant neoplasm metastasis in female reproductive system
        2E05.0 Malignant neoplasm metastasis in ovary
        2E05.Y Malignant neoplasm metastasis in other female reproductive system organs
        2E05.Z Malignant neoplasm metastasis in female reproductive system, unspecified
      2E06 Malignant neoplasm metastasis in male genital organs
      2E07 Malignant neoplasm metastasis in adrenal gland
      2E08 Malignant neoplasm metastasis in skin
      2E09 Malignant neoplasm metastasis in peripheral nervous system
      2E0Y Malignant neoplasm metastasis in other specified sites
    2E2Z Malignant neoplasm metastasis, unspecified
In situ neoplasms, except of lymphoid, haematopoietic, central nervous system or related tissues
  2E60 Carcinoma in situ of oral cavity, oesophagus or stomach
    2E60.0 Carcinoma in situ of lip, oral cavity or pharynx
    2E60.1 Carcinoma in situ of oesophagus
    2E60.2 Carcinoma in situ of stomach
  2E61 Carcinoma in situ of other or unspecified digestive organs
    2E61.0 Carcinoma in situ of colon
    2E61.1 Carcinoma in situ of rectum
    2E61.2 Carcinoma in situ of anal canal
    2E61.3 Carcinoma in situ of gallbladder, biliary tract or ampulla of Vater
    2E61.Y Carcinoma in situ of other specified digestive organs
    2E61.Z Carcinoma in situ of unspecified digestive organs
  2E62 Carcinoma in situ of middle ear or respiratory system
    2E62.0 Carcinoma in situ of larynx
    2E62.1 Carcinoma in situ of trachea
    2E62.2 Carcinoma in situ of bronchus or lung
    2E62.Y Carcinoma in situ of other specified sites of middle ear or respiratory system
    2E62.Z Carcinoma in situ of unspecified sites of middle ear or respiratory system
  2E63 Melanoma in situ neoplasms
    2E63.0 Melanoma in situ of skin
      2E63.00 Lentigo maligna
      2E63.0Z Melanoma in situ of skin, unspecified
    2E63.1 Melanoma in situ of conjunctiva
    2E63.Y Melanoma in situ neoplasms, other specified site
    2E63.Z Melanoma in situ neoplasms, unspecified site
  2E64 Carcinoma in situ of skin
    2E64.0 Intraepidermal squamous cell carcinoma
      2E64.00 Bowen disease of skin
      2E64.01 Actinic intraepidermal squamous cell carcinoma
      2E64.0Y Other specified intraepidermal squamous cell carcinoma
      2E64.0Z Intraepidermal squamous cell carcinoma, unspecified
    2E64.1 Extramammary Paget disease of skin
    2E64.2 Carcinoma in situ of anal margin or perianal skin
    2E64.Y Other specified carcinoma in situ of skin
    2E64.Z Carcinoma in situ of skin, unspecified
  2E65 Carcinoma in situ of breast
    2E65.0 Lobular carcinoma in situ of breast
    2E65.1 Lobular carcinoma in situ of breast, pleomorphic subtype
    2E65.2 Ductal carcinoma in situ of breast
    2E65.3 Ductal carcinoma in situ of breast, comedo subtype
    2E65.4 Mixed ductal and lobular carcinoma in situ of breast
    2E65.5 Paget disease of nipple
    2E65.Y Other specified carcinoma in situ of breast
    2E65.Z Carcinoma in situ of breast, unspecified
  2E66 Carcinoma in situ of cervix uteri
    2E66.2 High grade squamous intraepithelial lesion of cervix uteri
    2E66.Y Other specified carcinoma in situ of cervix uteri
    2E66.Z Carcinoma in situ of cervix uteri, unspecified
  2E67 Carcinoma in situ of other or unspecified genital organs
    2E67.0 Carcinoma in situ of endometrium
    2E67.1 Carcinoma in situ of vulva
      2E67.11 Vulvar Paget disease
      2E67.12 Vulvar intraepithelial neoplasia, HPV-independent
      2E67.13 High grade squamous intraepithelial lesion of vulva, HPV-associated
    2E67.2 Carcinoma in situ of vagina
      2E67.22 High grade squamous intraepithelial lesion of vagina
      2E67.2Y Other specified carcinoma in situ of vagina
      2E67.2Z Carcinoma in situ of vagina, unspecified
    2E67.3 Carcinoma in situ of other or unspecified female genital organs
    2E67.4 Carcinoma in situ of penis
      2E67.40 Squamous cell carcinoma in situ of skin of penis
      2E67.41 Squamous cell carcinoma in situ of mucocutaneous epithelium of penis
    2E67.5 High grade intraepithelial lesion of prostate
    2E67.6 Carcinoma in situ of other or unspecified male genital organs
  2E68 Carcinoma in situ of bladder
  2E69 Carcinoma in situ of other or unspecified urinary organs
  2E6A Carcinoma in situ of the eye or ocular adnexa
    2E6A.0 Carcinoma in situ of the conjunctiva
    2E6A.1 Carcinoma in situ of the cornea
    2E6A.Y Carcinoma in situ of other and unspecified part of the eye and adnexa
  2E6B Carcinoma in situ of thyroid or other endocrine glands
  2E6Y Carcinoma in situ of other specified site
  2E6Z Carcinoma in situ of unspecified site
Benign neoplasms, except of lymphoid, haematopoietic, central nervous system or related tissues
  Benign mesenchymal neoplasms
    2E80 Benign lipomatous neoplasm
      2E80.0 Lipoma
        2E80.00 Superficial subcutaneous lipoma
        2E80.01 Deep subfascial lipoma
        2E80.02 Deep internal or visceral lipoma
        2E80.0Y Lipoma, other specified site
        2E80.0Z Lipoma, unspecified site
      2E80.1 Lipoblastoma
      2E80.Y Other specified benign lipomatous neoplasm
      2E80.Z Benign lipomatous neoplasm, unspecified
    2E81 Benign vascular neoplasms
      2E81.0 Neoplastic haemangioma
        2E81.00 Umbilical cord haemangioma
        2E81.01 Conjunctival haemangioma or haemolymphangioma
        2E81.0Y Neoplastic haemangioma of other specified site
        2E81.0Z Neoplastic haemangioma, unspecified site
      2E81.1 Benign lymphatic neoplasms
        2E81.10 Disseminated lymphangiomatosis
        2E81.11 Acquired progressive lymphangioma
        2E81.1Y Other specified benign lymphatic neoplasms
        2E81.1Z Benign lymphatic neoplasms, unspecified
      2E81.2 Benign vascular neoplasms of infancy or childhood
        2E81.20 Focal infantile haemangioma
        2E81.21 Multifocal infantile haemangioma
        2E81.2Y Other specified benign vascular neoplasms of infancy or childhood
        2E81.2Z Benign vascular neoplasms of infancy or childhood, unspecified
      2E81.Y Other specified benign vascular neoplasms
      2E81.Z Benign vascular neoplasms, unspecified
    2E82 Benign chondrogenic tumours
      2E82.0 Benign chondrogenic tumours of bone or articular cartilage of limbs
      2E82.1 Benign chondrogenic tumours of bone or articular cartilage of other specified sites
      2E82.Z Benign chondrogenic tumours, site unspecified
    2E83 Benign osteogenic tumours
      2E83.0 Benign osteogenic tumours of bone or articular cartilage of skull or face
      2E83.1 Benign osteogenic tumours of bone or articular cartilage of lower jaw
      2E83.2 Benign osteogenic tumours of bone or articular cartilage of vertebral column
      2E83.3 Benign osteogenic tumours of bone or articular cartilage of ribs, sternum or clavicle
      2E83.4 Benign osteogenic tumours of bone or articular cartilage of pelvic bones, sacrum or coccyx
      2E83.5 Benign osteogenic tumours of bone or articular cartilage of limbs
      2E83.Y Benign osteogenic tumour of other specified site
      2E83.Z Benign osteogenic tumour of unspecified site
    2E84 Benign fibrogenic or myofibrogenic tumour
      2E84.0 Benign fibrogenic or myofibrogenic tumour of skin
      2E84.Y Benign fibrogenic or myofibrogenic tumour of other specified sites
      2E84.Z Benign fibrogenic or myofibrogenic tumour, site unknown
    2E85 Benign fibrohistiocytic tumour
      2E85.0 Benign fibrohistiocytic tumour of soft tissues of limbs
      2E85.1 Benign fibrohistiocytic tumour of retroperitoneum or peritoneum
      2E85.2 Benign fibrohistiocytic tumour of skin
      2E85.Y Benign fibrohistiocytic tumour of other specified sites
      2E85.Z Benign fibrohistiocytic tumour, site unspecified
    2E86 Benign smooth muscle or skeletal muscle tumour
      2E86.0 Leiomyoma of uterus
      2E86.1 Leiomyoma of other or unspecified sites
      2E86.2 Rhabdomyoma
      2E86.Y Other specified benign smooth muscle or skeletal muscle tumour
      2E86.Z Benign smooth muscle or skeletal muscle tumour, unspecified
    2E87 Benign gastrointestinal stromal tumour
    2E88 Benign endometrial stromal nodule
    2E89 Benign mesenchymal tumours of uncertain differentiation
      2E89.0 Benign tumours of uncertain differentiation, bone or cartilage
      2E89.1 Benign tumours of uncertain differentiation, soft tissue
        2E89.10 Hepatic cystic hamartoma
        2E89.1Y Other specified benign tumours of uncertain differentiation, soft tissue
        2E89.1Z Benign tumours of uncertain differentiation, soft tissue, unspecified
      2E89.Y Benign mesenchymal tumours of uncertain differentiation of other specified site
      2E89.Z Benign mesenchymal tumours of uncertain differentiation of unspecified site
    2E8A Other mixed benign mesenchymal tumours
    2E8Y Other specified benign mesenchymal neoplasm
    2E8Z Benign mesenchymal neoplasms, unspecified
  Benign neoplasms except of mesenchymal origin
    2E90 Benign neoplasm of lip, oral cavity or pharynx
      2E90.0 Benign neoplasm of lip
      2E90.1 Benign neoplasm of tongue
      2E90.2 Benign neoplasm of floor of mouth
      2E90.3 Benign neoplasm of other or unspecified parts of mouth
      2E90.4 Benign neoplasm of tonsil
      2E90.5 Benign neoplasm of oropharynx
      2E90.6 Benign neoplasm of nasopharynx
      2E90.7 Benign neoplasm of hypopharynx
      2E90.8 Benign neoplasm of pharynx, unspecified
    2E91 Benign neoplasm of major salivary glands
      2E91.0 Benign neoplasm of parotid gland
      2E91.1 Benign neoplasm of other specified major salivary glands
      2E91.Z Benign neoplasm of unspecified major salivary glands
    2E92 Benign neoplasm of digestive organs
      2E92.0 Benign neoplasm of oesophagus
      2E92.1 Benign neoplasm of stomach
      2E92.2 Benign neoplasm of duodenum
      2E92.3 Benign neoplasm of other or unspecified parts of small intestine
      2E92.4 Benign neoplasm of the large intestine
        2E92.40 Polyposis syndrome
        2E92.4Y Other specified benign neoplasm of the large intestine
        2E92.4Z Benign neoplasm of the large intestine, unspecified
      2E92.5 Benign neoplasm of anus or anal canal
      2E92.6 Benign neoplasm of gallbladder, extrahepatic bile ducts or ampulla of Vater
      2E92.7 Benign neoplasm of liver or intrahepatic bile ducts
      2E92.8 Benign neoplasm of pancreas
      2E92.9 Benign neoplasm of endocrine pancreas
      2E92.Y Benign neoplasm of other specified digestive organs
      2E92.Z Benign neoplasm of unspecified digestive organs
    Benign neoplasm of middle ear, respiratory or intrathoracic organs
      2F00 Benign neoplasm of middle ear or respiratory system
        2F00.0 Middle ear endocrine tumour
        2F00.1 Recurrent respiratory papillomatosis
        2F00.2 Laryngeal endocrine tumour
        2F00.Y Other specified benign neoplasm of middle ear or respiratory system
        2F00.Z Benign neoplasm of middle ear or respiratory system, unspecified
      2F01 Benign neoplasm of other intrathoracic organs
    2F10 Benign neoplasm of mesothelial tissue
    Benign cutaneous neoplasms
      2F20 Benign cutaneous melanocytic neoplasms
        2F20.0 Common acquired melanocytic naevus
          2F20.00 Multiple benign melanocytic naevi
          2F20.0Y Other specified common acquired melanocytic naevus
          2F20.0Z Common acquired melanocytic naevus, unspecified
        2F20.1 Atypical melanocytic naevus
        2F20.2 Congenital melanocytic naevus
          2F20.20 Giant congenital melanocytic naevus
          2F20.2Y Other specified congenital melanocytic naevus
          2F20.2Z Congenital melanocytic naevus, unspecified
        2F20.3 Generalised eruptive melanocytic naevi
        2F20.Y Other specific types of melanocytic naevus
        2F20.Z Melanocytic naevus, unspecified
      2F21 Benign keratinocytic acanthomas
        2F21.0 Seborrhoeic keratosis
        2F21.Y Other specified benign keratinocytic acanthomas
      2F22 Benign neoplasms of epidermal appendages
      2F23 Benign dermal fibrous or fibrohistiocytic neoplasms
        2F23.0 Dermatofibroma
        2F23.Y Other specified benign dermal fibrous or fibrohistiocytic neoplasms
      2F24 Benign cutaneous neoplasms of neural or nerve sheath origin
      2F25 Cherry angioma
      2F26 Lobular capillary haemangioma
      2F2Y Other specified benign cutaneous neoplasms
      2F2Z Benign cutaneous neoplasm of unspecified type
    2F30 Benign neoplasm of breast
      2F30.0 Tubular adenoma of breast
      2F30.1 Lactating adenoma of breast
      2F30.2 Intraductal papilloma of breast
      2F30.3 Benign phyllodes tumour of breast
      2F30.4 Fibromatosis of breast
      2F30.5 Fibroadenoma of breast
      2F30.6 Extensive adenomatosis of nipple
      2F30.7 Benign neoplasm of the nipple
      2F30.Y Other specified benign neoplasm of breast
      2F30.Z Benign neoplasm of breast, unspecified
    2F31 Benign non-mesenchymal neoplasms of uterus
      2F31.0 Benign non-mesenchymal neoplasm of uterus, cervix uteri
      2F31.1 Benign non-mesenchymal neoplasm of uterus, corpus uteri
      2F31.2 Benign non-mesenchymal neoplasms of uterus, other parts
      2F31.Z Benign non-mesenchymal neoplasms of uterus, unspecified
    2F32 Benign neoplasm of ovary
      2F32.0 Cystic teratoma
      2F32.1 Ovarian fibroma
      2F32.2 Meigs syndrome
      2F32.3 Serous ovarian cystadenoma
      2F32.Y Other specified benign neoplasm of ovary
      2F32.Z Benign neoplasm of ovary, unspecified
    2F33 Benign neoplasm of other or unspecified female genital organs
    2F34 Benign neoplasm of male genital organs
    2F35 Benign neoplasm of urinary organs
    2F36 Benign neoplasm of eye or ocular adnexa
      2F36.0 Benign neoplasm of choroid
      2F36.1 Benign neoplasm of iris
      2F36.2 Benign neoplasm of ciliary body
      2F36.3 Teratoma of orbit
      2F36.4 Cysts of eyelid
      2F36.Y Benign neoplasm of eye or ocular adnexa, other specified site
      2F36.Z Benign neoplasm of eye or ocular adnexa, unspecified site
    2F37 Benign neoplasm of endocrine glands
      2F37.0 Non-secreting pituitary adenoma
      2F37.Y Other specified benign neoplasm of endocrine glands
      2F37.Z Benign neoplasm of endocrine glands, unspecified
    2F3Y Benign neoplasms except of mesenchymal origin, of other specified site
    2F3Z Benign neoplasms except of mesenchymal origin, of unspecified site
Neoplasms of uncertain behaviour, except of lymphoid, haematopoietic, central nervous system or related tissues
  2F70 Neoplasms of uncertain behaviour of oral cavity or digestive organs
    2F70.0 Neoplasms of uncertain behaviour of lip, oral cavity or pharynx
    2F70.1 Neoplasms of uncertain behaviour of stomach
    2F70.2 Neoplasms of uncertain behaviour of small intestine
    2F70.3 Neoplasms of uncertain behaviour of colon
    2F70.4 Neoplasms of uncertain behaviour of rectum
    2F70.5 Neoplasms of uncertain behaviour of liver, gallbladder or bile ducts
    2F70.Y Neoplasms of uncertain behaviour of digestive organs, other specified site
    2F70.Z Neoplasms of uncertain behaviour of digestive organs, unspecified site
  2F71 Neoplasms of uncertain behaviour of middle ear, respiratory or intrathoracic organs
    2F71.0 Neoplasms of uncertain behaviour of thymus
    2F71.1 Neoplasms of uncertain behaviour of larynx
    2F71.2 Neoplasms of uncertain behaviour of pleura
    2F71.3 Neoplasms of uncertain behaviour of trachea, bronchus or lung
    2F71.4 Neoplasms of uncertain behaviour of mediastinum
    2F71.Y Neoplasms of uncertain behaviour of middle ear, respiratory or intrathoracic organs, other specified site
    2F71.Z Neoplasms of uncertain behaviour of middle ear, respiratory or intrathoracic organs, unspecified site
  2F72 Neoplasms of uncertain behaviour of skin
    2F72.1 Spitzoid tumour of uncertain malignant potential
    2F72.2 Melanocytic naevus with severe melanocytic dysplasia
    2F72.Y Other specified neoplasms of uncertain behaviour of skin
  2F73 Neoplasms of uncertain behaviour of retroperitoneum
  2F74 Neoplasms of uncertain behaviour of peritoneum
  2F75 Neoplasms of uncertain behaviour of breast
  2F76 Neoplasms of uncertain behaviour of female genital organs
  2F77 Neoplasms of uncertain behaviour of male genital organs
  2F78 Neoplasms of uncertain behaviour of urinary organs
  2F79 Neoplasms of uncertain behaviour of eye or ocular adnexa
  2F7A Neoplasms of uncertain behaviour of endocrine glands
    2F7A.0 Multiple polyglandular tumours
    2F7A.Y Other specified neoplasms of uncertain behaviour of endocrine glands
    2F7A.Z Neoplasms of uncertain behaviour of endocrine glands, unspecified
  2F7B Neoplasms of uncertain behaviour of bone or articular cartilage
  2F7C Neoplasms of uncertain behaviour of connective or other soft tissue
  2F7Y Neoplasms of uncertain behaviour of other specified site
  2F7Z Neoplasms of uncertain behaviour of unspecified site
Neoplasms of unknown behaviour, except of lymphoid, haematopoietic, central nervous system or related tissues
  2F90 Neoplasms of unknown behaviour of oral cavity or digestive organs
    2F90.0 Neoplasms of unknown behaviour of colon
    2F90.1 Neoplasms of unknown behaviour of rectum
    2F90.Y Neoplasms of unknown behaviour of oral cavity or digestive organs, other specified site
    2F90.Z Neoplasms of unknown behaviour of oral cavity or digestive organs, unspecified site
  2F91 Neoplasms of unknown behaviour of middle ear, respiratory or intrathoracic organs
    2F91.0 Neoplasms of unknown behaviour of larynx
    2F91.1 Neoplasms of unknown behaviour of trachea, bronchus or lung
    2F91.Y Neoplasms of unknown behaviour of other specified respiratory organ, intrathoracic organ or middle ear
    2F91.Z Neoplasms of unknown behaviour of unspecified respiratory organ or intrathoracic organ
  2F92 Neoplasms of unknown behaviour of skin
  2F93 Neoplasms of unknown behaviour of retroperitoneum
  2F94 Neoplasms of unknown behaviour of peritoneum
  2F95 Neoplasms of unknown behaviour of breast
  2F96 Neoplasms of unknown behaviour of female genital organs
  2F97 Neoplasms of unknown behaviour of male genital organs
  2F98 Neoplasms of unknown behaviour of urinary organs
  2F99 Neoplasms of unknown behaviour of eye or ocular adnexa
  2F9A Neoplasms of unknown behaviour of endocrine glands
  2F9B Neoplasms of unknown behaviour of bone or articular cartilage
  2F9C Neoplasms of unknown behaviour of connective or other soft tissue
  2F9Y Neoplasms of unknown behaviour of other specified site
  2F9Z Neoplasms of unknown behaviour of unspecified site

03 Diseases of the blood or blood-forming organs:
Anaemias or other erythrocyte disorders
  Nutritional or metabolic anaemias
    3A00 Iron deficiency anaemia
      3A00.0 Acquired iron deficiency anaemia due to blood loss
        3A00.01 Chronic posthaemorrhagic anaemia
        3A00.0Z Acquired iron deficiency anaemia due to blood loss, unspecified
      3A00.1 Acquired iron deficiency anaemia due to low intake
      3A00.2 Acquired iron deficiency anaemia due to decreased absorption
      3A00.3 Acquired iron deficiency anaemia due to increased requirement
      3A00.Y Other specified iron deficiency anaemia
      3A00.Z Iron deficiency anaemia, unspecified
    3A01 Megaloblastic anaemia due to vitamin B12 deficiency
      3A01.0 Hereditary vitamin B12 deficiency anaemia
      3A01.1 Neonatal vitamin B12 deficiency anaemia
      3A01.2 Vitamin B12 deficiency anaemia due to low intake
      3A01.3 Vitamin B12 deficiency anaemia due to intrinsic factor deficiency
        3A01.30 Pernicious anaemia
        3A01.3Y Other specified vitamin B12 deficiency anaemia due to intrinsic factor deficiency
        3A01.3Z Vitamin B12 deficiency anaemia due to intrinsic factor deficiency, unspecified
      3A01.4 Vitamin B12 deficiency anaemia due to intestinal disease
      3A01.5 Drug-induced vitamin B12 deficiency anaemia
      3A01.Y Other specified megaloblastic anaemia due to vitamin B12 deficiency
      3A01.Z Megaloblastic anaemia due to vitamin B12 deficiency, unspecified
    3A02 Folate deficiency anaemia
      3A02.0 Hereditary folate deficiency anaemia
      3A02.1 Folate deficiency anaemia due to low intake
      3A02.2 Folate deficiency anaemia due to increased requirements
      3A02.3 Folate deficiency anaemia due to decreased intestinal absorption
      3A02.4 Drug-induced folate deficiency anaemia
      3A02.Y Other specified folate deficiency anaemia
      3A02.Z Folate deficiency anaemia, unspecified
    3A03 Certain nutritional or metabolic anaemias
      3A03.0 Hereditary orotic aciduria
      3A03.1 Protein deficiency anaemia
      3A03.2 Scorbutic anaemia
      3A03.3 Copper deficiency anaemia
      3A03.4 Acquired other vitamin B deficiency anaemia
        3A03.40 Acquired pyridoxine deficiency anaemia
        3A03.41 Acquired riboflavin deficiency anaemia
        3A03.42 Acquired thiamine deficiency anaemia
        3A03.4Y Other specified acquired other vitamin B deficiency anaemia
      3A03.5 Acquired vitamin A deficiency anaemia
      3A03.6 Acquired vitamin E deficiency anaemia
      3A03.Y Other and unspecified nutritional or metabolic anaemia
    3A0Z Nutritional or metabolic anaemias, unspecified
  Haemolytic anaemias
    Congenital haemolytic anaemia
      3A10 Hereditary haemolytic anaemia
        3A10.0 Haemolytic anaemias due to hexose monophosphate shunt or glutathione metabolism anomalies
          3A10.00 Haemolytic anaemia due to glucose-6-phosphate dehydrogenase deficiency
          3A10.0Y Other specified haemolytic anaemias due to hexose monophosphate shunt or glutathione metabolism anomalies
          3A10.0Z Haemolytic anaemias due to hexose monophosphate shunt or glutathione metabolism anomalies, unspecified
        3A10.1 Haemolytic anaemia due to adenosine deaminase excess
        3A10.2 Hereditary elliptocytosis
        3A10.3 Familial pseudohyperkalaemia
        3A10.Y Other specified hereditary haemolytic anaemia
        3A10.Z Hereditary haemolytic anaemia, unspecified
      3A1Y Other specified congenital haemolytic anaemia
    Acquired haemolytic anaemia
      3A20 Acquired haemolytic anaemia, immune
        3A20.0 Autoimmune haemolytic anaemia, warm type
        3A20.1 Autoimmune haemolytic anaemia, cold type
        3A20.2 Autoimmune haemolytic anaemia, mixed type, cold and warm
        3A20.3 Paroxysmal cold haemoglobinuria
        3A20.4 Alloimmune haemolytic anaemia
        3A20.5 Evans syndrome
        3A20.Y Other specified acquired haemolytic anaemia, immune
        3A20.Z Acquired haemolytic anaemia, immune, unspecified
      3A21 Acquired haemolytic anaemia, non-immune
        3A21.0 Paroxysmal nocturnal haemoglobinuria
        3A21.1 Microangiopathic haemolytic anaemia
        3A21.2 Haemolytic uraemic syndrome
        3A21.Y Other specified acquired haemolytic anaemia, non-immune
        3A21.Z Acquired haemolytic anaemia, non-immune, unspecified
      3A2Z Acquired haemolytic anaemia, unspecified
    3A4Z Haemolytic anaemias, unspecified
  3A50 Thalassaemias
    3A50.0 Alpha thalassaemia
      3A50.00 Mild alpha thalassaemia diseases
      3A50.01 Thalassaemic alpha-chain variants
      3A50.02 Haemoglobin H disease (– α/– – included)
      3A50.03 Hemoglobin Bart's fetalis syndrome
      3A50.0Y Other specified alpha thalassaemia
      3A50.0Z Alpha thalassaemia, unspecified
    3A50.1 Alpha thalassaemia related syndromes
    3A50.2 Beta thalassaemia
    3A50.3 Delta, delta-beta or gamma-delta-beta thalassaemia
    3A50.4 Hereditary persistence of fetal haemoglobin
    3A50.Y Other specified thalassaemias
    3A50.Z Thalassaemias, unspecified
  3A51 Sickle cell disorders or other haemoglobinopathies
    3A51.0 Sickle cell trait
    3A51.1 Sickle cell disease without crisis
    3A51.2 Sickle cell disease with crisis
    3A51.3 Compound heterozygous sickling disorders without crisis
    3A51.4 Compound heterozygous sickling disorders with crisis
    3A51.5 Haemoglobin C disease
    3A51.6 Haemoglobin D disease
    3A51.7 High affinity haemoglobin
    3A51.8 Low affinity haemoglobin
    3A51.9 Haemoglobin O disease
    3A51.A Haemoglobin E disease
    3A51.B Haemoglobin C/beta thalassaemia compound heterozygosity
    3A51.Y Other specified sickle cell disorders or other haemoglobinopathies
    3A51.Z Sickle cell disorders or other haemoglobinopathies, unspecified
  Pure red cell aplasia
    3A60 Congenital pure red cell aplasia
      3A60.0 Congenital non-inherited pure red cell aplasia
      3A60.1 Hereditary pure red cell aplasia
      3A60.Z Congenital pure red cell aplasia, unspecified
    3A61 Acquired pure red cell aplasia
      3A61.0 Acute acquired pure red cell aplasia
      3A61.1 Chronic acquired pure red cell aplasia
      3A61.Y Other specified acquired pure red cell aplasia
      3A61.Z Acquired pure red cell aplasia, unspecified
    3A6Z Pure red cell aplasia, unspecified
  3A70 Aplastic anaemia
    3A70.0 Congenital aplastic anaemia
    3A70.1 Acquired aplastic anaemias
      3A70.10 Drug-induced aplastic anaemia
      3A70.11 Aplastic anaemia due to other external agents
      3A70.12 Idiopathic aplastic anaemia
      3A70.1Y Other specified acquired aplastic anaemias
      3A70.1Z Acquired aplastic anaemias, unspecified
    3A70.Z Aplastic anaemia, unspecified
  3A71 Anaemia due to chronic disease
    3A71.0 Anaemia in neoplastic disease
    3A71.1 Anaemia in chronic infectious diseases
    3A71.2 Anaemia in chronic kidney disease
    3A71.Y Anaemia due to other specified chronic disease
    3A71.Z Anaemia due to chronic disease, unspecified
  3A72 Sideroblastic anaemia
    3A72.0 Congenital sideroblastic anaemias
      3A72.00 Hereditary sideroblastic anaemias
      3A72.01 Hereditary syndromic sideroblastic anaemia
      3A72.0Y Other specified congenital sideroblastic anaemias
      3A72.0Z Congenital sideroblastic anaemias, unspecified
    3A72.1 Acquired sideroblastic anaemias
    3A72.Z Sideroblastic anaemia, unspecified
  3A73 Congenital dyserythropoietic anaemia
  Polycythaemia
    3A80 Congenital polycythaemia
      3A80.0 Primary inherited erythrocytosis
      3A80.Y Other specified congenital polycythaemia
      3A80.Z Congenital polycythaemia, unspecified
    3A81 Acquired polycythaemia
      3A81.0 Polycythaemia due to hypoxia, including high altitude
      3A81.1 Polycythaemia due to over-transfusion or blood doping
      3A81.2 Relative polycythaemia
      3A81.Y Other specified acquired polycythaemia
      3A81.Z Acquired polycythaemia, unspecified
    3A8Z Polycythaemia, unspecified
  3A90 Anaemia due to acute disease
  3A91 Congenital methaemoglobinaemia
  3A92 Hereditary methaemoglobinaemia
  3A93 Acquired methaemoglobinaemia
  3A94 Acute posthaemorrhagic anaemia
  3A9Y Other specified anaemias or erythrocyte disorders
  3A9Z Anaemias or other erythrocyte disorders, unspecified
Coagulation defects, purpura or other haemorrhagic or related conditions
  Coagulation defects
    Congenital or constitutional haemorrhagic condition
      3B10 Hereditary factor VIII deficiency
        3B10.0 Haemophilia A
        3B10.1 Hereditary factor VIII deficiency with anti-factor VIII inhibitor
        3B10.Y Other specified hereditary factor VIII deficiency
        3B10.Z Hereditary factor VIII deficiency, unspecified
      3B11 Hereditary factor IX deficiency
        3B11.0 Haemophilia B
        3B11.Y Other specified hereditary factor IX deficiency
        3B11.Z Hereditary factor IX deficiency, unspecified
      3B12 Von Willebrand disease
      3B13 Haemophilia C
      3B14 Other inherited coagulation factor deficiency with bleeding tendency
        3B14.0 Hereditary deficiency of factor I
        3B14.1 Hereditary factor X deficiency
        3B14.2 Combined deficiency of vitamin K-dependent clotting factors
        3B14.Z Other inherited coagulation factor deficiency with bleeding tendency, unspecified
      3B15 Inherited coagulation factor deficiency without bleeding tendency
      3B1Z Congenital or constitutional haemorrhagic condition, unspecified
    Haemorrhagic diseases due to acquired coagulation factor defects
      3B20 Disseminated intravascular coagulation
      3B21 Haemorrhagic disorder due to circulating anticoagulants or coagulation factors inhibitors
        3B21.0 Haemorrhage due to thrombin inhibitor other than heparin
        3B21.1 Haemorrhage due to factor Xa inhibitor
        3B21.Y Haemorrhagic disorder due to other specified circulating anticoagulants or coagulation factors
        3B21.Z Haemorrhagic disorder due to unspecified circulating anticoagulants or coagulation factors
      3B22 Acquired haemophilia
      3B2Y Other specified haemorrhagic diseases due to acquired coagulation factor defects
    3B4Z Coagulation defects, unspecified
  Fibrinolytic defects
    3B50 Inherited fibrinolytic defects
      3B50.0 Congenital alpha-2 antiplasmin deficiency
      3B50.1 Congenital plasminogen activator inhibitor type 1 deficiency
      3B50.Y Other specified inherited fibrinolytic defects
      3B50.Z Inherited fibrinolytic defects, unspecified
    3B51 Acquired fibrinolytic defects
  3B60 Non-thrombocytopenic purpura
    3B60.0 Hereditary vascular purpura
    3B60.1 Acquired vascular purpura
  3B61 Thrombophilia
    3B61.0 Hereditary thrombophilia
      3B61.00 Hyperhomocysteinaemia
      3B61.0Y Other specified hereditary thrombophilia
      3B61.0Z Hereditary thrombophilia, unspecified
    3B61.1 Acquired thrombophilia
    3B61.Y Other specified thrombophilia
    3B61.Z Thrombophilia, unspecified
  3B62 Qualitative platelet defects
    3B62.0 Inherited qualitative platelet defects
      3B62.00 Alpha-granule diseases
      3B62.01 Inherited giant platelet disorder
      3B62.0Y Other specified inherited qualitative platelet defects
      3B62.0Z Inherited qualitative platelet defects, unspecified
    3B62.1 Bleeding diathesis due to thromboxane synthesis deficiency
    3B62.2 Isolated thrombocytopenia
    3B62.3 Dense granule disease
    3B62.4 Alpha-delta dense granule deficiency
    3B62.Y Other specified qualitative platelet defects
    3B62.Z Qualitative platelet defects, unspecified
  3B63 Thrombocytosis
    3B63.0 Congenital thrombocytosis
    3B63.1 Acquired thrombocytosis
      3B63.10 Secondary thrombocytosis
      3B63.1Y Other specified acquired thrombocytosis
      3B63.1Z Acquired thrombocytosis, unspecified
    3B63.Y Other specified thrombocytosis
    3B63.Z Thrombocytosis, unspecified
  3B64 Thrombocytopenia
    3B64.0 Congenital thrombocytopenia
      3B64.00 Congenital non-inherited thrombocytopenia
      3B64.01 Hereditary thrombocytopenia
      3B64.0Z Congenital thrombocytopenia, unspecified
    3B64.1 Acquired thrombocytopenia
      3B64.10 Immune thrombocytopenic purpura
      3B64.11 Secondary thrombocytopenic purpura
      3B64.12 Drug-induced thrombocytopenic purpura
      3B64.13 Alloimmune thrombocytopenia
      3B64.14 Thrombotic thrombocytopenic purpura
      3B64.1Y Other specified acquired thrombocytopenia
      3B64.1Z Acquired thrombocytopenia, unspecified
    3B64.Z Thrombocytopenia, unspecified
  3B65 Thrombotic microangiopathy, not elsewhere classified
  3B6Y Other specified coagulation defects, purpura or other haemorrhagic or related conditions
  3B6Z Coagulation defects, purpura or other haemorrhagic or related conditions, unspecified
Diseases of spleen
  3B80 Congenital disorders of spleen
    3B80.0 Splenomegaly in storage diseases
  3B81 Acquired disorders of spleen
    3B81.0 Tumour-like conditions of spleen
    3B81.1 Postsurgical asplenia
    3B81.2 Atrophy of spleen
    3B81.3 Nontraumatic laceration or rupture of spleen
    3B81.4 Splenosis
    3B81.5 Splenic cyst or pseudocyst
      3B81.50 Pseudocyst of spleen
      3B81.51 Epithelial cyst of spleen
      3B81.5Y Other specified splenic cyst
      3B81.5Z Splenic cyst, unspecified
    3B81.6 Infarction of spleen
    3B81.7 Infection of spleen
      3B81.70 Acute septic splenitis
      3B81.71 Abscess of spleen
      3B81.7Y Other specified infection of spleen
      3B81.7Z Infection of spleen, unspecified
    3B81.8 Torsion of spleen
    3B81.9 Fibrosis of spleen
    3B81.A Perisplenitis
    3B81.B Hypersplenism
    3B81.C Chronic congestive splenomegaly
    3B81.Y Other specified acquired disorders of spleen
    3B81.Z Acquired disorders of spleen, unspecified
  3B8Z Diseases of spleen, unspecified
3C0Y Other specified diseases of the blood or blood-forming organs
3C0Z Diseases of the blood or blood-forming organs, unspecified

04 Diseases of the immune system:
Primary immunodeficiencies
  4A00 Primary immunodeficiencies due to disorders of innate immunity
    4A00.0 Functional neutrophil defects
      4A00.00 Neutrophil immunodeficiency syndrome
      4A00.0Y Other specified functional neutrophil defects
      4A00.0Z Functional neutrophil defects, unspecified
    4A00.1 Defects in the complement system
      4A00.10 Immunodeficiency with an early component of complement deficiency
      4A00.11 Immunodeficiency with a late component of complement deficiency
      4A00.12 Immunodeficiency with factor B deficiency
      4A00.13 Immunodeficiency with factor D anomaly
      4A00.14 Hereditary angioedema
      4A00.15 Acquired angioedema
      4A00.1Y Other specified defects in the complement system
      4A00.1Z Defects in the complement system, unspecified
    4A00.2 Genetic susceptibility to particular pathogens
    4A00.3 Immunodeficiency with natural-killer cell deficiency
    4A00.Y Other specified primary immunodeficiencies due to disorders of innate immunity
    4A00.Z Primary immunodeficiencies due to disorders of innate immunity, unspecified
  4A01 Primary immunodeficiencies due to disorders of adaptive immunity
    4A01.0 Immunodeficiencies with predominantly antibody defects
      4A01.00 Hereditary agammaglobulinaemia with profoundly reduced or absent B cells
      4A01.01 Immunodeficiencies with severe reduction in at least two serum immunoglobulin isotypes with normal or low numbers of B cells
      4A01.02 Specific antibody deficiency with normal immunoglobulin concentrations or normal number of B cells
      4A01.03 Transient hypogammaglobulinaemia of infancy
      4A01.04 Immunodeficiencies with isotype or light chain deficiencies with normal number of B cells
      4A01.05 Immunodeficiencies with severe reduction in serum IgG or IgA with normal or elevated IgM and normal numbers of B-cells
      4A01.0Y Other specified immunodeficiencies with predominantly antibody defects
      4A01.0Z Immunodeficiencies with predominantly antibody defects, unspecified
    4A01.1 Combined immunodeficiencies
      4A01.10 Severe combined immunodeficiencies
      4A01.11 Major histocompatibility complex class I deficiency
      4A01.12 Major histocompatibility complex class II deficiency
      4A01.1Y Other specified combined immunodeficiencies
      4A01.1Z Combined immunodeficiencies, unspecified
    4A01.2 Diseases of immune dysregulation
      4A01.20 Immune dysregulation syndromes with hypopigmentation
      4A01.21 Immune dysregulation syndromes presenting primarily with autoimmunity
      4A01.22 Immune dysregulation syndromes presenting primarily with lymphoproliferation
      4A01.23 Primary haemophagocytic lymphohistiocytosis
      4A01.2Y Other specified diseases of immune dysregulation
      4A01.2Z Diseases of immune dysregulation, unspecified
    4A01.3 Other well-defined immunodeficiency syndromes due to defects in adaptive immunity
      4A01.30 Immunodeficiency due to defects of the thymus
      4A01.31 DNA repair defects other than combined T-cell or B-cell immunodeficiencies
      4A01.32 Immuno-osseous dysplasia
      4A01.33 Hepatic veno-occlusive disease immunodeficiency syndrome
      4A01.34 Hyperimmunoglobulin E syndromes
    4A01.Z Primary immunodeficiencies due to disorders of adaptive immunity, unspecified
  4A0Y Other specified primary immunodeficiencies
  4A0Z Primary immunodeficiencies, unspecified
4A20 Acquired immunodeficiencies
  4A20.0 Adult-onset immunodeficiency
  4A20.1 Acquired immunodeficiency due to loss of immunoglobulin
  4A20.2 Secondary haemophagocytic lymphohistiocytosis
    4A20.20 Haemophagocytic syndrome associated with infection
    4A20.21 Haemophagocytic lymphohistiocytosis associated with a malignant disease
    4A20.2Y Other specified secondary haemophagocytic lymphohistiocytosis
    4A20.2Z Secondary haemophagocytic lymphohistiocytosis, unspecified
  4A20.Y Other specified acquired immunodeficiencies
  4A20.Z Acquired immunodeficiencies, unspecified
Nonorgan specific systemic autoimmune disorders
  4A40 Lupus erythematosus
    4A40.0 Systemic lupus erythematosus
      4A40.00 Systemic lupus erythematosus with skin involvement
      4A40.0Y Other specified systemic lupus erythematosus
      4A40.0Z Systemic lupus erythematosus, unspecified
    4A40.1 Drug-induced lupus erythematosus
    4A40.Y Other specified lupus erythematosus
    4A40.Z Lupus erythematosus, unspecified
  4A41 Idiopathic inflammatory myopathy
    4A41.0 Dermatomyositis
      4A41.00 Adult dermatomyositis
      4A41.01 Juvenile dermatomyositis
      4A41.0Z Dermatomyositis, unspecified
    4A41.1 Polymyositis
      4A41.10 Juvenile polymyositis
      4A41.11 Paraneoplastic polymyositis
      4A41.1Y Other specified polymyositis
      4A41.1Z Polymyositis, unspecified
    4A41.2 Inclusion body myopathy
      4A41.20 Inflammatory inclusion body myositis
      4A41.21 Noninflammatory inclusion body myopathy
      4A41.2Z Inclusion body myopathy, unspecified
    4A41.Y Other specified idiopathic inflammatory myopathy
    4A41.Z Idiopathic inflammatory myopathy, unspecified
  4A42 Systemic sclerosis
    4A42.0 Paediatric onset systemic sclerosis
    4A42.1 Diffuse systemic sclerosis
    4A42.2 Limited systemic sclerosis
    4A42.Z Systemic sclerosis, unspecified
  4A43 Overlap or undifferentiated nonorgan specific systemic autoimmune disease
    4A43.0 IgG4 related disease
    4A43.1 Mikulicz disease
    4A43.2 Sjögren syndrome
      4A43.20 Primary Sjögren syndrome
      4A43.21 Secondary Sjögren syndrome
      4A43.22 Paediatric onset Sjögren syndrome
      4A43.2Y Other specified sjögren syndrome
      4A43.2Z Sjögren syndrome, unspecified
    4A43.3 Mixed connective tissue disease
    4A43.4 Diffuse eosinophilic fasciitis
    4A43.Y Other specified overlap non-organ specific systemic autoimmune disease
    4A43.Z Undifferentiated non-organ specific systemic autoimmune disease
  4A44 Vasculitis
    4A44.0 Rhizomelic pseudopolyarthritis
    4A44.1 Aortic arch syndrome
    4A44.2 Giant cell arteritis
    4A44.3 Single organ vasculitis
    4A44.4 Polyarteritis nodosa
    4A44.5 Mucocutaneous lymph node syndrome
    4A44.6 Sneddon syndrome
    4A44.7 Primary angiitis of the central nervous system
    4A44.8 Thromboangiitis obliterans
    4A44.9 Immune complex small vessel vasculitis
      4A44.90 Cryoglobulinaemic vasculitis
      4A44.91 Hypocomplementaemic urticarial vasculitis
      4A44.92 IgA vasculitis
      4A44.9Y Other specified immune complex small vessel vasculitis
      4A44.9Z Immune complex small vessel vasculitis, unspecified
    4A44.A Antineutrophil cytoplasmic antibody-associated vasculitis
      4A44.A0 Microscopic polyangiitis
      4A44.A1 Granulomatosis with polyangiitis
      4A44.A2 Eosinophilic granulomatosis with polyangiitis
      4A44.AY Other specified antineutrophil cytoplasmic antibody-associated vasculitis
      4A44.AZ Antineutrophil cytoplasmic antibody-associated vasculitis, unspecified
    4A44.B Leukocytoclastic vasculitis
      4A44.B0 Cutaneous leukocytoclastic vasculitis
      4A44.BY Other specified leukocytoclastic vasculitis
      4A44.BZ Leukocytoclastic vasculitis, unspecified
    4A44.Y Other specified vasculitis
    4A44.Z Vasculitis, unspecified
  4A45 Antiphospholipid syndrome
    4A45.0 Primary antiphospholipid syndrome
    4A45.1 Secondary antiphospholipid syndrome
    4A45.2 Antiphospholipid syndrome in pregnancy
    4A45.3 Lupus anticoagulant-hypoprothrombinaemia syndrome
    4A45.Z Antiphospholipid syndrome, unspecified
  4A4Y Other specified nonorgan specific systemic autoimmune disorders
  4A4Z Nonorgan specific systemic autoimmune disorders, unspecified
Autoinflammatory disorders
  4A60 Monogenic autoinflammatory syndromes
    4A60.0 Familial Mediterranean fever
    4A60.1 Cryopyrin-associated periodic syndromes
    4A60.2 Tumour necrosis factor receptor 1 associated periodic syndrome
    4A60.Y Other specified monogenic autoinflammatory syndromes
    4A60.Z Autoimflammatory syndrome, unspecified
  4A61 SAPHO syndrome
  4A62 Behçet disease
  4A6Y Other specified autoinflammatory disorders
  4A6Z Autoinflammatory disorders, unspecified
Allergic or hypersensitivity conditions
  4A80 Allergic or hypersensitivity disorders involving the respiratory tract
    4A80.0 Drug-induced bronchospasm
    4A80.1 Bronchospasm provoked by allergy to food substance
    4A80.Y Other specified allergic or hypersensitivity disorders involving the respiratory tract
    4A80.Z Allergic or hypersensitivity disorders involving the respiratory tract, unspecified
  4A81 Allergic or hypersensitivity disorders involving the eye
  4A82 Allergic or hypersensitivity disorders involving skin or mucous membranes
  4A83 Allergic or hypersensitivity disorders involving the gastrointestinal tract
    4A83.0 Food-induced eosinophilic gastroenteritis
    4A83.1 Food-induced eosinophilic oesophagitis
    4A83.Y Other specified allergic or hypersensitivity disorders involving the gastrointestinal tract
    4A83.Z Allergic or hypersensitivity disorders involving the gastrointestinal tract, unspecified
  4A84 Anaphylaxis
    4A84.0 Anaphylaxis due to allergic reaction to food
    4A84.1 Drug-induced anaphylaxis
    4A84.2 Anaphylaxis due to insect venom
    4A84.3 Anaphylaxis provoked by physical factors
      4A84.30 Exercise-induced anaphylaxis
      4A84.31 Cold-induced anaphylaxis
      4A84.3Y Anaphylaxis provoked by other specified physical factors
      4A84.3Z Anaphylaxis provoked by unspecified physical factors
    4A84.4 Anaphylaxis due to inhaled allergens
    4A84.5 Anaphylaxis due to contact with allergens
    4A84.6 Anaphylaxis secondary to mast cell disorder
    4A84.Y Other specified anaphylaxis
    4A84.Z Anaphylaxis, unspecified
  4A85 Complex allergic or hypersensitivity conditions
    4A85.0 Drug or pharmacological agents hypersensitivity
      4A85.00 Drug-induced liver hypersensitivity disease
      4A85.01 Drug-induced kidney hypersensitivity
      4A85.02 Drug-induced cytopenia
      4A85.03 Drug-induced vasculitis
      4A85.04 Multiple drug hypersensitivity syndrome
      4A85.0Y Drug hypersensitivity of other specified type
      4A85.0Z Drug hypersensitivity of unspecified type
    4A85.1 Hypersensitivity to herbal or alternative medical therapies
    4A85.2 Food hypersensitivity
      4A85.20 Food-induced gastrointestinal hypersensitivity
      4A85.21 Food-induced urticaria or angioedema
      4A85.22 Allergic contact dermatitis due to food allergen
      4A85.2Y Other specified food hypersensitivity
      4A85.2Z Food hypersensitivity, unspecified
    4A85.3 Allergic or hypersensitivity reactions to arthropods
      4A85.30 Systemic allergic reaction due to Hymenoptera venom
      4A85.31 Cutaneous allergic or hypersensitivity reactions to Hymenoptera venom
      4A85.32 Cutaneous allergic or hypersensitivity reactions to arthropods
    4A85.Y Other specified complex allergic or hypersensitivity conditions
    4A85.Z Complex allergic or hypersensitivity conditions, unspecified
  4A8Y Allergic or hypersensitivity conditions of other specified type
  4A8Z Allergic or hypersensitivity conditions of unspecified type
Immune system disorders involving white cell lineages
  4B00 Disorders of neutrophil number
    4B00.0 Neutropaenia
      4B00.00 Constitutional neutropaenia
      4B00.01 Acquired neutropaenia
      4B00.0Z Neutropaenia, unspecified
    4B00.1 Neutrophilia
      4B00.10 Constitutional neutrophilia
      4B00.11 Acquired neutrophilia
      4B00.1Z Neutrophilia, unspecified
  4B01 Disorders of neutrophil function
    4B01.0 Constitutional disorders of neutrophil function
      4B01.00 Disorders of neutrophil adhesion
      4B01.01 Disorders of neutrophil chemotaxis
      4B01.02 Disorders of neutrophil granule formation or release
      4B01.03 Disorders of neutrophil oxidative metabolism
      4B01.0Y Other specified constitutional disorders of neutrophil function
      4B01.0Z Constitutional disorders of neutrophil function, unspecified
    4B01.1 Acquired disorders of neutrophil function
    4B01.Z Disorders of neutrophil function, unspecified
  4B02 Eosinopenia
    4B02.0 Constitutional decrease in eosinophil number
    4B02.1 Acquired decrease in eosinophil number
    4B02.Z Eosinopenia, unspecified
  4B03 Eosinophilia
    4B03.0 Constitutional eosinophilia
    4B03.1 Acquired eosinophilia
    4B03.Z Eosinophilia, unspecified
  4B04 Disorders with decreased monocyte counts
  4B05 Disorders with increased monocyte counts
  4B06 Acquired lymphopenia
  4B07 Acquired lymphocytosis
  4B0Y Other specified immune system disorders involving white cell lineages
  4B0Z Immune system disorders involving white cell lineages, unspecified
Certain disorders involving the immune system
  4B20 Sarcoidosis
    4B20.0 Sarcoidosis of lung
    4B20.1 Sarcoidosis of lymph nodes
    4B20.2 Sarcoidosis of the digestive system
    4B20.3 Neurosarcoidosis
    4B20.4 Ocular sarcoidosis
    4B20.5 Cutaneous sarcoidosis
    4B20.Y Other specified sarcoidosis
    4B20.Z Sarcoidosis, unspecified
  4B21 Polyclonal hypergammaglobulinaemia
  4B22 Cryoglobulinaemia
  4B23 Immune reconstitution inflammatory syndrome
  4B24 Graft-versus-host disease
    4B24.0 Acute graft-versus-host disease
    4B24.1 Chronic graft-versus-host disease
